# Carboxypeptidase N catalytic chain (gene CPN1, UniProt Q2KJ83, BMDBP00974)

Organism: Bos taurus
Type: enzyme
EC: 3.4.17.3
General function: Amino acid transport and metabolism
Specific function: Protects the body from potent vasoactive and inflammatory peptides containing C-terminal Arg or Lys (such as kinins or anaphylatoxins) which are released into the circulation.

## Associated metabolites
L-Lysine; Zinc